EGF-CFC (Cripto-1/FRL1/Cryptic)
Organism: Homo sapiens
Source: UniProt family, family

Members (4):
- CFC1, CFC1B, CRIPTO, CRIPTO3